Pathway figure: Bile Acid Receptors in Non-alcoholic Fatty Liver Disease
Paper: Bile Acid Receptors in Non-alcoholic Fatty Liver Disease. Yuanyuan Li, et al. Biochem Pharmacol. ;86(11):1517-1524. PMC3925679, F2
Text mining of the figure suggests these Homo sapiens genes: PCSK9, LDLR, PPARA, PDK4, VLDLR, TG, FGF21, FGF19, ANGPTL3, LPL

Caption: Bile acids (CA and CDCA), synthetic FXR agonists (GW4064, INT-747 and WAY-362450) and a dual FXR/TGR5 agonist (INT-767) activate hepatic FXR, resulting in modulation of hepatic and plasma lipid homeostasis. FXR lowers hepatic triglyceride levels likely through multiple mechanisms. The FXR-SHP-SREBP-1c pathway does not appear to play a role in this process [, –]. Instead, other genes/pathways, including FGF21 [], ChREBP [], PPARα [, ], and AKR1B7 [] may play a role in FXR-mediated reduction in hepatic triglyceride levels. Activation of FXR regulates plasma cholesterol and triglyceride levels through modulating several genes, including SR-BI [], LDLR [], Syndecan-1[], VLDLR [], ApoCII, ApoCIII [] and ANGPTL3 [].
